Methylglyoxal Metabolism in Escherichia coli UTI89
Subsystem of iUTI89_1310, a genome-scale metabolic model of Escherichia coli UTI89. It holds 9 reactions and 8 genes.

reaction | equation | compartment | EC | gene rule | PMID
AACTOOR: Aminoacetone:oxygen oxidoreductase(deaminating)(flavin-containing) | Aminoacetone + H2O + O2 => Hydrogen peroxide + Methylglyoxal + Ammonium | cytosol | 1.4.3.4, 1.4.3.21, 1.4.3.6 | - | -
ALR2: Aldose reductase (methylglyoxal) | H+ + Methylglyoxal + NADPH => Acetol cytosol + NADP+ | cytosol | 1.1.1.- | dkgA or dkgB or yeaE or yghZ | -
GLYOX3: Glyoxalase III | H2O + Methylglyoxal => H+ + D-Lactate | cytosol | 4.2.1.130 | - | -
LALDO2x: D-Lactaldehyde:NAD+ 1-oxidoreductase | H+ + Methylglyoxal + NADH => D-Lactaldehyde + NAD+ | cytosol | 1.1.1.79, 1.1.1.78 | gldA | -
LCARR: Lacaldehyde reductase (R-propane-1,2-diol forming) | H+ + D-Lactaldehyde + NADH <=> (R)-Propane-1,2-diol + NAD+ | cytosol | 1.1.1.77 | - | -
LALDO3: L-Lactaldehyde:NADP+ 1-oxidoreductase | H+ + Methylglyoxal + NADPH => L-Lactaldehyde + NADP+ | cytosol | 1.1.1.283, 1.2.1.49 | - | -
LGTHL: Lactoylglutathione lyase | Reduced glutathione + Methylglyoxal => (R)-S-Lactoylglutathione | cytosol | 4.4.1.5 | gloA | -
GLYOX: Hydroxyacylglutathione hydrolase | H2O + (R)-S-Lactoylglutathione => Reduced glutathione + H+ + D-Lactate | cytosol | 3.1.2.6 | gloB | -
MGSA: Methylglyoxal synthase | Dihydroxyacetone phosphate => Methylglyoxal + Phosphate | cytosol | 4.2.3.3 | mgsA | -